MNXR167325: reaction in the MetaNetX namespace

Reaction: hexadecanoyl-CoA + 1-octadecanoyl-sn-glycero-3-phosphocholine = 1-octadecanoyl-2-hexadecanoyl-sn-glycero-3-phosphocholine + CoA
Mass and charge balanced.
Compounds:
- hexadecanoyl-CoA (MNXM1106160; chebi:57379), C37H62N7O17P3S, charge -4, SMILES CCCCCCCCCCCCCCCC(=O)SCCNC(=O)CCNC(=O)[C@H](O)C(C)(C)COP(=O)([O-])OP(=O)([O-])OC[C@H]1O[C@@H](N2C=NC3=C2N=CN=C3N)[C@H](O)[C@@H]1OP(=O)([O-])[O-]
- 1-octadecanoyl-sn-glycero-3-phosphocholine (MNXM734086; chebi:73858), C26H54NO7P, charge 0, SMILES CCCCCCCCCCCCCCCCCC(=O)OC[C@@H](O)COP(=O)([O-])OCC[N+](C)(C)C
- 1-octadecanoyl-2-hexadecanoyl-sn-glycero-3-phosphocholine (MNXM69527; chebi:75026), C42H84NO8P, charge 0, SMILES CCCCCCCCCCCCCCCCCC(=O)OC[C@H](COP(=O)([O-])OCC[N+](C)(C)C)OC(=O)CCCCCCCCCCCCCCC
- CoA (MNXM727276; chebi:57287), C21H32N7O16P3S, charge -4, SMILES CC(C)(COP(=O)([O-])OP(=O)([O-])OC[C@H]1O[C@@H](N2C=NC3=C2N=CN=C3N)[C@H](O)[C@@H]1OP(=O)([O-])[O-])[C@@H](O)C(=O)NCCC(=O)NCCS

The same reaction in each source database:
- Rhea 37527: 1-octadecanoyl-sn-glycero-3-phosphocholine + hexadecanoyl-CoA = 1-octadecanoyl-2-hexadecanoyl-sn-glycero-3-phosphocholine + CoA
